MNXR131347: adenylate kinase

Reaction: ADP-alpha-S (MNXM166899) + ADP (MNXM40333) = AMP-alpha-S (MNXM166999) + ATP (MNXM3)
Not balanced or not checked.
Compounds:
- ADP-alpha-S (MNXM166899; sabiorkM:27756), C10H15N5O9P2S, charge 0, SMILES NC1=C2N=CN([C@@H]3O[C@H](COP(O)(=S)OP(=O)(O)O)[C@@H](O)[C@H]3O)C2=NC=N1
- ADP (MNXM40333; chebi:456216), C10H12N5O10P2, charge -3, SMILES NC1=NC=NC2=C1N=CN2[C@@H]1O[C@H](COP(=O)([O-])OP(=O)([O-])[O-])[C@@H](O)[C@H]1O
- AMP-alpha-S (MNXM166999; sabiorkM:27757)
- ATP (MNXM3; chebi:30616), C10H12N5O13P3, charge -4, SMILES NC1=NC=NC2=C1N=CN2[C@@H]1O[C@H](COP(=O)([O-])OP(=O)([O-])OP(=O)([O-])[O-])[C@@H](O)[C@H]1O
EC numbers: 2.7.4.3 (adenylate kinase)

The same reaction in each source database:
- SABIO-RK 12458: ATP + AMP-alpha-S = ADP + ADP-alpha-S
